Pathway figure: Representation of the signaling pathway in the activation of CXCR4 (left) and ACKR3 (right)
Paper: CXCR4: From Signaling to Clinical Applications in Neuroendocrine Neoplasms. David Sanchis-Pascual, et al. Cancers (Basel). 2024 May;16(10). PMC11120359, F1
Candidate Homo sapiens genes, from OCR of the figure and alias matching: CXCL12, CXCR4, MTOR, ACKR3

Caption: Representation of the signaling pathway in the activation of CXCR4 (left) and ACKR3 (right). Blue arrows mean activation while red arrows represent metabolic pathway inhibition. Note that G proteins and calcium do not participate as second messengers after binding CXCL12 to ACKR3. Acronyms: C-X-C motif chemokine ligand 12 (CXCL12), chemokine C-X-C motif receptor 4 (CXCR4), atypical cytokine receptor type 3 (ACKR3), protein kinase C (PKC), adenylate cyclase (AC), adenosine 3′,5′-cyclic monophosphate (cAMP), extracellular signal-regulated kinases (ERK), mitogen-activated protein kinase (MAPK), diacylglycerol (DAG), inositol-(1,4,5)-triphosphate (IP3), phosphatidylinositol triphosphate (PIP3), phospholipase C (PLC), mammalian target of rapamycin (mTOR), endoplasmic reticulum (ER)
